# GPX7, glutathione peroxidase 7 (Homo sapiens)

Lipid-related gene in the LIPID MAPS Proteome Database (LMP004586). Gene ID 2882. UniProt Q96SL4.

Synonyms: CL683; GPX6; GPx-7; GSHPx-7; NPGPx
Alternate names: glutathione peroxidase 7; glutathione peroxidase 6; non-selenocysteine containing phospholipid hydroperoxide glutathione peroxidase
Map Location: 1p32
EC Number: 1.11.1.9
Catalytic Activity: 2 glutathione + H(2)O(2) = glutathione disulfide + 2 H(2)O.
Disease: Barrett esophagus (BE) [MIM
Function: It protects esophageal epithelia from hydrogen peroxide- induced oxidative stress. It suppresses acidic bile acid-induced reactive oxigen species (ROS) and protects against oxidative DNA damage and double-strand breaks.
Similarity: Belongs to the glutathione peroxidase family.
Subcellular Location: Secreted .
Tissue Specificity: Expressed in esophageal epithelial cells; expression is up-regulated after exposure to acidic bile acids.
KEGG pathways: Arachidonic acid metabolism; Glutathione metabolism; Thyroid hormone synthesis
Reactome pathways: Detoxification of Reactive Oxygen Species
GO function: glutathione peroxidase activity (IEA); peroxidase activity (EXP)
GO process: response to oxidative stress (IEA)
GO component: endoplasmic reticulum (IDA); endoplasmic reticulum lumen (TAS); extracellular region (IEA)
Domains: Glutathione peroxidase; Glutathione peroxidase Gpx7, putative; Glutathione peroxidase active site; Glutathione peroxidase conserved site; Thioredoxin-like fold